Ortholog: transitional endoplasmic reticulum ATPase
KEGG ortholog K13525
Symbol: VCP, CDC48

Pathways
* Mitophagy - animal (map04137)
* Protein processing in endoplasmic reticulum (map04141)
* Amyotrophic lateral sclerosis (map05014)
* Pathways of neurodegeneration - multiple diseases (map05022)
* Legionellosis (map05134)

Diseases
* Charcot-Marie-Tooth disease (H00264)
* Inclusion body myopathy with Paget disease of bone and frontotemporal dementia (H02031)
* Frontotemporal dementia and amyotrophic lateral sclerosis (H02342)

Functional classification
* KEGG Orthology (KO) > Brite Hierarchies > Protein families: genetic information processing > Messenger RNA biogenesis
* KEGG Orthology (KO) > Brite Hierarchies > Protein families: genetic information processing > Ribosome biogenesis
* KEGG Orthology (KO) > Brite Hierarchies > Protein families: genetic information processing > Membrane trafficking
* KEGG Orthology (KO) > Brite Hierarchies > Protein families: signaling and cellular processes > Exosome
* Messenger RNA biogenesis > Eukaryotic type > mRNA surveillance and transport factors > Transport factors > Ran-mediated transport factors
* Ribosome biogenesis > Eukaryotic type > Pre-60S particles > Ribosome quality control proteins
* Membrane trafficking > SNARE > SNARE associated proteins > Others
* Membrane trafficking > Autophagy > Aggrephagy > Other aggrephagy associated proteins
* Exosome > Exosomal proteins > Exosomal proteins of haemopoietic cells  (B-cell, T-cell, DC-cell, reticulocyte, and mast cell)

Genes in model organisms
* Homo sapiens (human): VCP
* Mus musculus (house mouse): Vcp
* Drosophila melanogaster (fruit fly): TER94
* Caenorhabditis elegans (nematode): cdc-48.1, cdc-48.2
* Saccharomyces cerevisiae (budding yeast): CDC48
* Arabidopsis thaliana (thale cress): CDC48, AtCDC48B, AtCDC48C
* Rattus norvegicus (rat): Vcp
* Danio rerio (zebrafish): vcp, zgc:136908
* Schizosaccharomyces pombe (fission yeast): cdc48
* Oryza sativa japonica (Japanese rice): 4331645, 4348731

Cross-references
* COG: COG0464
* TC: 3.A.16.1

References
* Zhong X et al. AAA ATPase p97/valosin-containing protein interacts with gp78, a ubiquitin ligase for endoplasmic reticulum-associated degradation. J Biol Chem 279:45676-84 (2004) doi:10.1074/jbc.M409034200
* Meerang M et al. The ubiquitin-selective segregase VCP/p97 orchestrates the response to DNA double-strand breaks. Nat Cell Biol 13:1376-82 (2011) doi:10.1038/ncb2367
* Egerton M et al. VCP, the mammalian homolog of cdc48, is tyrosine phosphorylated in response to T cell antigen receptor activation. EMBO J 11:3533-40 (1992) PMID:1382975
